Possible Homo sapiens genes, matched automatically to the figure's text: MC4R, NPY, AGRP, POMC, NDN, ACBD7
Possible Mus musculus genes, matched automatically to the figure's text: Mc4r, Npy, Agrp, Pomc, Ndn, Acbd7

Caption: Scheme tentatively summarizing the involvement of ACBD7 and its related product NDN in the effects of leptin in the ARC. According to this scheme, ACBD7-producing neurons would release NDN in response to an increase of leptin (Leptin) concentrations and stimulate the activity of POMC neurons. Activation of POMC neurons of the ARC would lead to the activation of the melanocortin signaling pathway and subsequently to a decrease in food intake and an increase in energy expenditure.
Paper: Emerging Signaling Pathway in Arcuate Feeding-Related Neurons: Role of the Acbd7. Damien Lanfray, et al. Front Neurosci. 2017;11:328. PMC5481368, F1
Pathway figure: Scheme tentatively summarizing the involvement of ACBD7 and its related product NDN in the effects of leptin in the ARC
